hsa-miR-487b-3p
Homo sapiens, DIANA-TarBase

Experimentally supported targets (21):
PHF20L1, FGF2, SUZ12, WNT5A, EEF1B2, BMI1, FOXN2, SGMS2, ARHGAP35, THBS1, NAA60, TMEM8B, KCNG1, HERPUD1, TTYH3, GRIA3, IARS2, PFN2, CSE1L, NRP1, NOTCH2
